Regulon: Glycine regulon
Organism: Aggregatibacter aphrophilus NJ8700
Source: RegPrecise 3
Regulator type: RNA regulatory element
Size: 1 genes in 1 operons
Method: comparative genomics reconstruction; positions are relative to the first gene's start codon
Biological process: Glycine metabolism
Effector: Glycine
Regulator family: RF00504
Regulog: Glycine - Pasteurellales

Regulated operons:
Operon glyP
  Element: TGAAGGTAGCTGGAG... at -299 (score 36); GACGAACCCTTGGAG... at -218 (score 59.5)
  glyP (NT05HA_1471): Sodium/glycine symporter GlyP
